Curated chemical-gene interactions, Comparative Toxicogenomics Database
Organism: Mus musculus

The compound results in increased expression of mRNA:
- Cdx2, Esrrb, Nanog, Sox2 (PMID 35605700)

Compound: GS-441524 (MeSH C000710751)
